Text mining of the figure suggests these Homo sapiens genes: MAOA, ACHE, VHL, HRAS, MTOR, PARG, EGFR, BAX, TIMP2, MMP2, KRAS, PTEN, MMP14, BRAF, VEGFA, APC, MYC, ABCG2, MAOB, IL21, TNF, RXRA, ERBB2, BCL2, AR, FGF2, JUN, ELANE, KRT19, HTR3A, TERT, VIM, PGR, GATM, BCHE, ABAT

Caption: Component-target-disease-pathway interaction network (blue is the drug active ingredient, green is the target of Rhizoma Curcumae, purple is the target of NPC, orange is the antinasopharyngeal cancer target of Rhizoma Curcumae, and yellow is the enriched signal pathway).
Paper: Study on the Drug Targets and Molecular Mechanisms of Rhizoma Curcumae in the Treatment of Nasopharyngeal Carcinoma Based on Network Pharmacology. Sijia Zhai, et al. Evid Based Complement Alternat Med. 2020;2020:2606402. PMC7301251, F3
Pathway figure: Study on the Drug Targets and Molecular Mechanisms of Rhizoma Curcumae in the Treatment of Nasopharyngeal Carcinoma Based on Network Pharmacology
